Organism: Saccharomyces cerevisiae S288C
EC: 2.5.1.58
General function: Involved in catalytic activity
Specific function: Catalyzes the transfer of a farnesyl moiety from farnesyl pyrophosphate to a cysteine at the fourth position from the C-terminus of several proteins such as a-factor and RAS. The beta subunit is responsible for peptide-binding

Metabolites
Pyrophosphate; Farnesyl pyrophosphate; 4-Hydroxybenzoic acid; nonaprenyl diphosphate; nonaprenyl 4-hydroxybenzoate; hydron

Gene Ontology
Function: catalytic activity

References
PMID 3064491, PMID 8923743, PMID 9169867, PMID 14562106, PMID 18407956

Protein: Protein farnesyltransferase subunit beta (RAM1, YDL090C, UniProt P22007); also called FTase-beta, CAAX farnesyltransferase subunit beta, Ras proteins prenyltransferase subunit beta